Gelatin (JP18/NF)
KEGG drug D00115
Also called: Gelfilm (TN)

Efficacy
* Hemostatic (local), Pharmaceutic aid (encapsulating, suspending, tablet binder, tablet coating)

Classification
* Anatomical Therapeutic Chemical (ATC) classification > B BLOOD AND BLOOD FORMING ORGANS > B05 BLOOD SUBSTITUTES AND PERFUSION SOLUTIONS > B05A BLOOD AND RELATED PRODUCTS > B05AA Blood substitutes and plasma protein fractions > B05AA06 Gelatin agents
* Therapeutic category of drugs in Japan > 3  Agents affecting metabolism > 33  Blood and body fluid agents > 332  Hemostatics > 3322  Gelatins
* Therapeutic category of drugs in Japan > 7  Agents not mainly for therapeutic purpose > 79  Other agents not mainly for therapeutic purpose > 799  Miscellaneous > 7990  Miscellaneous
* Risk category of Japanese OTC drugs > Third-class OTC drugs > Inorganic and organic chemicals > Gelatin
* Drugs listed in the Japanese Pharmacopoeia > Chemicals

Comment
* Base of Capsules (JP17)
* Same as: C01498
* Therapeutic category: 3322 7990
* ATC code: B05AA06
* Chemical structure group: DG00181
* Product (DG00181): D00115<JP>

Cross-references
* CAS: 9000-70-8
* PubChem: 7847183
* NIKKAJI: J203.765C
